benzoate biosynthesis II (CoA-independent, non-β-oxidative)

Source: MetaCyc pathway diagram

Processes:
1. phe => trans-cinnamate + ammonium
   catalysed by: PAL1; phenylalanine ammonia-lyase; phenylalanine/tyrosine ammonia-lyase; EncP
2. trans-cinnamate + H2O => 3-hydroxy-3-phenylpropanoate
3. 3-hydroxy-3-phenylpropanoate => acetate + benzaldehyde
4. H2O + NAD+ + benzaldehyde => benzoate + 2 H+ + NADH
   catalysed by: benzaldehyde dehydrogenase / benzaldehyde oxidase (inhibited by Cu2+); benzaldehyde dehydrogenase (inhibited by benzaldehyde [mitochondrion]); XylC; NtnC; 4-hydroxybenzaldehyde dehydrogenase

Identifier: PWY-6444
